PYCARD-AS1 (Homo sapiens): relations recorded in Comparative Toxicogenomics Database

PYCARD-AS1 is affected by S-(1,2-dichlorovinyl)-L-cysteine [PMID 35811015]; lipopolysaccharide [PMID 35811015]; methylmercury chloride [PMID 28001369].